Organism: Shigella flexneri serotype 5b (strain 8401)

Sub-pathway: CoA from (R)-pantothenate
Step 4 of 5: Phosphopantetheine adenylyltransferase, gene coaD (SFV_3895), UniProt Q0SYG2, EC 2.7.7.3
  (R)-4'-phosphopantetheine + ATP + H(+) = 3'-dephospho-CoA + diphosphate [RHEA:19801]
  Cofactors: Mg(2+)
  Location: Cytoplasm
  Function: Reversibly transfers an adenylyl group from ATP to 4'-phosphopantetheine, yielding dephospho-CoA (dPCoA) and pyrophosphate.
  Evidence for the pathway: by sequence model

Pathway: coenzyme A biosynthesis (cofactor biosynthesis) in Shigella flexneri serotype 5b (strain 8401).
